GAL3 (SGD:S000002416)
Organism: Saccharomyces cerevisiae S288C
Type: Gene Ontology causal activity model

Annotated activities:
- GAL3 acts in positive regulation of transcription by RNA polymerase II (happens during cellular response to D-galactose) [PMID 3013721]
- GAL3 acts in maintenance of protein location [PMID 19651897]
- GAL3 acts in galactose metabolic process [PMID 4577139]
- GAL3 has protein binding; input GAL80 [PMID 8628318]
Other statements:
- GAL3 (located in cytoplasm) [PMID 10866670]
- GAL3 (located in nucleus) [PMID 18952899]